Reactions recorded in BMDB (Bos taurus)

DG(22:2(13Z,16Z)/22:2(13Z,16Z)/0:0) + Clupanodonyl CoA => TG(22:2(13Z,16Z)/22:2(13Z,16Z)/22:5(7Z,10Z,13Z,16Z,19Z)) + Coenzyme A; enzyme: diacylglycerol o-acyltransferase 1
DG(22:2(13Z,16Z)/22:4(7Z,10Z,13Z,16Z)/0:0) + Clupanodonyl CoA => TG(22:2(13Z,16Z)/22:4(7Z,10Z,13Z,16Z)/22:5(7Z,10Z,13Z,16Z,19Z)) + Coenzyme A; enzyme: diacylglycerol o-acyltransferase 1
DG(22:2(13Z,16Z)/22:5(4Z,7Z,10Z,13Z,16Z)/0:0) + Clupanodonyl CoA => TG(22:2(13Z,16Z)/22:5(4Z,7Z,10Z,13Z,16Z)/22:5(7Z,10Z,13Z,16Z,19Z)) + Coenzyme A; enzyme: diacylglycerol o-acyltransferase 1
DG(22:2(13Z,16Z)/22:5(7Z,10Z,13Z,16Z,19Z)/0:0) + Clupanodonyl CoA => TG(22:2(13Z,16Z)/22:5(7Z,10Z,13Z,16Z,19Z)/22:5(7Z,10Z,13Z,16Z,19Z)) + Coenzyme A; enzyme: diacylglycerol o-acyltransferase 1
DG(22:4(7Z,10Z,13Z,16Z)/22:4(7Z,10Z,13Z,16Z)/0:0) + Clupanodonyl CoA => TG(22:4(7Z,10Z,13Z,16Z)/22:4(7Z,10Z,13Z,16Z)/22:5(7Z,10Z,13Z,16Z,19Z)) + Coenzyme A; enzyme: diacylglycerol o-acyltransferase 1
DG(22:4(7Z,10Z,13Z,16Z)/22:5(4Z,7Z,10Z,13Z,16Z)/0:0) + Clupanodonyl CoA => TG(22:4(7Z,10Z,13Z,16Z)/22:5(4Z,7Z,10Z,13Z,16Z)/22:5(7Z,10Z,13Z,16Z,19Z)) + Coenzyme A; enzyme: diacylglycerol o-acyltransferase 1
DG(22:4(7Z,10Z,13Z,16Z)/22:5(7Z,10Z,13Z,16Z,19Z)/0:0) + Clupanodonyl CoA => TG(22:4(7Z,10Z,13Z,16Z)/22:5(7Z,10Z,13Z,16Z,19Z)/22:5(7Z,10Z,13Z,16Z,19Z)) + Coenzyme A; enzyme: diacylglycerol o-acyltransferase 1
DG(22:5(4Z,7Z,10Z,13Z,16Z)/22:5(4Z,7Z,10Z,13Z,16Z)/0:0) + Clupanodonyl CoA => TG(22:5(4Z,7Z,10Z,13Z,16Z)/22:5(4Z,7Z,10Z,13Z,16Z)/22:5(7Z,10Z,13Z,16Z,19Z)) + Coenzyme A; enzyme: diacylglycerol o-acyltransferase 1
DG(22:5(4Z,7Z,10Z,13Z,16Z)/22:5(7Z,10Z,13Z,16Z,19Z)/0:0) + Clupanodonyl CoA => TG(22:5(4Z,7Z,10Z,13Z,16Z)/22:5(7Z,10Z,13Z,16Z,19Z)/22:5(7Z,10Z,13Z,16Z,19Z)) + Coenzyme A; enzyme: diacylglycerol o-acyltransferase 1
DG(22:5(7Z,10Z,13Z,16Z,19Z)/22:5(7Z,10Z,13Z,16Z,19Z)/0:0) + Clupanodonyl CoA => TG(22:5(7Z,10Z,13Z,16Z,19Z)/22:5(7Z,10Z,13Z,16Z,19Z)/22:5(7Z,10Z,13Z,16Z,19Z)) + Coenzyme A; enzyme: diacylglycerol o-acyltransferase 1
DG(24:0/24:0/0:0) + Tetracosanoyl-CoA => TG(24:0/24:0/24:0) + Coenzyme A; enzyme: diacylglycerol o-acyltransferase 1
Vitamin A + Acetyl-CoA => Retinyl ester + Coenzyme A; enzyme: diacylglycerol o-acyltransferase 1
DG(19:0/21:0/0:0) + Lauroyl-CoA => TG(19:0/21:0/12:0) + Coenzyme A; enzyme: diacylglycerol o-acyltransferase 1
DG(20:0/13:0/0:0) + Palmityl-CoA => TG(20:0/13:0/16:0) + Coenzyme A; enzyme: diacylglycerol o-acyltransferase 1
DG(20:0/14:0/0:0) + Lauroyl-CoA => TG(20:0/14:0/12:0) + Coenzyme A; enzyme: diacylglycerol o-acyltransferase 1
DG(20:0/17:0/0:0) + Heptadecanoyl CoA => TG(20:0/17:0/17:0) + Coenzyme A; enzyme: diacylglycerol o-acyltransferase 1
DG(20:0/19:0/0:0) + Stearoyl-CoA => TG(20:0/19:0/18:0) + Coenzyme A; enzyme: diacylglycerol o-acyltransferase 1
DG(20:0/10:0/0:0) + Docosanoyl-CoA => TG(20:0/10:0/22:0) + Coenzyme A; enzyme: diacylglycerol o-acyltransferase 1
DG(20:0/8:0/0:0) + Docosanoyl-CoA => TG(20:0/8:0/22:0) + Coenzyme A; enzyme: diacylglycerol o-acyltransferase 1
DG(19:0/22:0/0:0) + Lauroyl-CoA => TG(19:0/22:0/12:0) + Coenzyme A; enzyme: diacylglycerol o-acyltransferase 1
DG(19:0/22:0/0:0) + Docosanoyl-CoA => TG(19:0/22:0/22:0) + Coenzyme A; enzyme: diacylglycerol o-acyltransferase 1
DG(20:0/18:0/0:0) + Heptadecanoyl CoA => TG(20:0/18:0/17:0) + Coenzyme A; enzyme: diacylglycerol o-acyltransferase 1
DG(20:0/8:0/0:0) + Palmityl-CoA => TG(20:0/8:0/16:0) + Coenzyme A; enzyme: diacylglycerol o-acyltransferase 1
DG(19:0/22:0/0:0) + Stearoyl-CoA => TG(19:0/22:0/18:0) + Coenzyme A; enzyme: diacylglycerol o-acyltransferase 1
DG(20:0/13:0/0:0) + Docosanoyl-CoA => TG(20:0/13:0/22:0) + Coenzyme A; enzyme: diacylglycerol o-acyltransferase 1
DG(20:0/15:0/0:0) + Heptadecanoyl CoA => TG(20:0/15:0/17:0) + Coenzyme A; enzyme: diacylglycerol o-acyltransferase 1
DG(19:0/22:0/0:0) + Tridecanoyl-CoA => TG(19:0/22:0/13:0) + Coenzyme A; enzyme: diacylglycerol o-acyltransferase 1
DG(20:0/17:0/0:0) + Tridecanoyl-CoA => TG(20:0/17:0/13:0) + Coenzyme A; enzyme: diacylglycerol o-acyltransferase 1
DG(20:0/19:0/0:0) + Tridecanoyl-CoA => TG(20:0/19:0/13:0) + Coenzyme A; enzyme: diacylglycerol o-acyltransferase 1
DG(19:0/21:0/0:0) + Heptadecanoyl CoA => TG(19:0/21:0/17:0) + Coenzyme A; enzyme: diacylglycerol o-acyltransferase 1
DG(20:0/12:0/0:0) + Palmityl-CoA => TG(20:0/12:0/16:0) + Coenzyme A; enzyme: diacylglycerol o-acyltransferase 1
DG(20:0/17:0/0:0) + Docosanoyl-CoA => TG(20:0/17:0/22:0) + Coenzyme A; enzyme: diacylglycerol o-acyltransferase 1
DG(20:0/14:0/0:0) + Tridecanoyl-CoA => TG(20:0/14:0/13:0) + Coenzyme A; enzyme: diacylglycerol o-acyltransferase 1
DG(20:0/12:0/0:0) + Stearoyl-CoA => TG(20:0/12:0/18:0) + Coenzyme A; enzyme: diacylglycerol o-acyltransferase 1
DG(19:0/22:0/0:0) + Palmityl-CoA => TG(19:0/22:0/16:0) + Coenzyme A; enzyme: diacylglycerol o-acyltransferase 1
DG(20:0/17:0/0:0) + Palmityl-CoA => TG(20:0/17:0/16:0) + Coenzyme A; enzyme: diacylglycerol o-acyltransferase 1
DG(20:0/20:0/0:0) + Heptadecanoyl CoA => TG(20:0/20:0/17:0) + Coenzyme A; enzyme: diacylglycerol o-acyltransferase 1
DG(20:0/12:0/0:0) + Heptadecanoyl CoA => TG(20:0/12:0/17:0) + Coenzyme A; enzyme: diacylglycerol o-acyltransferase 1
DG(20:0/18:0/0:0) + Tridecanoyl-CoA => TG(20:0/18:0/13:0) + Coenzyme A; enzyme: diacylglycerol o-acyltransferase 1
DG(19:0/22:0/0:0) + Heptadecanoyl CoA => TG(19:0/22:0/17:0) + Coenzyme A; enzyme: diacylglycerol o-acyltransferase 1
DG(19:0/20:0/0:0) + Docosanoyl-CoA => TG(19:0/20:0/22:0) + Coenzyme A; enzyme: diacylglycerol o-acyltransferase 1
DG(20:0/10:0/0:0) + Heptadecanoyl CoA => TG(20:0/10:0/17:0) + Coenzyme A; enzyme: diacylglycerol o-acyltransferase 1
DG(20:0/12:0/0:0) + Docosanoyl-CoA => TG(20:0/12:0/22:0) + Coenzyme A; enzyme: diacylglycerol o-acyltransferase 1
DG(19:0/21:0/0:0) + Docosanoyl-CoA => TG(19:0/21:0/22:0) + Coenzyme A; enzyme: diacylglycerol o-acyltransferase 1
DG(19:0/21:0/0:0) + Tridecanoyl-CoA => TG(19:0/21:0/13:0) + Coenzyme A; enzyme: diacylglycerol o-acyltransferase 1
DG(20:0/12:0/0:0) + Tridecanoyl-CoA => TG(20:0/12:0/13:0) + Coenzyme A; enzyme: diacylglycerol o-acyltransferase 1
DG(20:0/15:0/0:0) + Lauroyl-CoA => TG(20:0/15:0/12:0) + Coenzyme A; enzyme: diacylglycerol o-acyltransferase 1
DG(20:0/13:0/0:0) + Tridecanoyl-CoA => TG(20:0/13:0/13:0) + Coenzyme A; enzyme: diacylglycerol o-acyltransferase 1
DG(19:0/21:0/0:0) + Stearoyl-CoA => TG(19:0/21:0/18:0) + Coenzyme A; enzyme: diacylglycerol o-acyltransferase 1
DG(20:0/20:0/0:0) + Tridecanoyl-CoA => TG(20:0/20:0/13:0) + Coenzyme A; enzyme: diacylglycerol o-acyltransferase 1
DG(20:0/12:0/0:0) + Lauroyl-CoA => TG(20:0/12:0/12:0) + Coenzyme A; enzyme: diacylglycerol o-acyltransferase 1
DG(19:0/21:0/0:0) + Palmityl-CoA => TG(19:0/21:0/16:0) + Coenzyme A; enzyme: diacylglycerol o-acyltransferase 1
DG(20:0/20:0/0:0) + Lauroyl-CoA => TG(20:0/20:0/12:0) + Coenzyme A; enzyme: diacylglycerol o-acyltransferase 1
DG(21:0/14:0/0:0) + Docosanoyl-CoA => TG(21:0/14:0/22:0) + Coenzyme A; enzyme: diacylglycerol o-acyltransferase 1
DG(21:0/10:0/0:0) + Stearoyl-CoA => TG(21:0/10:0/18:0) + Coenzyme A; enzyme: diacylglycerol o-acyltransferase 1
DG(21:0/10:0/0:0) + Tridecanoyl-CoA => TG(21:0/10:0/13:0) + Coenzyme A; enzyme: diacylglycerol o-acyltransferase 1
DG(21:0/13:0/0:0) + Stearoyl-CoA => TG(21:0/13:0/18:0) + Coenzyme A; enzyme: diacylglycerol o-acyltransferase 1
DG(21:0/14:0/0:0) + Tridecanoyl-CoA => TG(21:0/14:0/13:0) + Coenzyme A; enzyme: diacylglycerol o-acyltransferase 1
DG(21:0/13:0/0:0) + Heptadecanoyl CoA => TG(21:0/13:0/17:0) + Coenzyme A; enzyme: diacylglycerol o-acyltransferase 1
DG(21:0/14:0/0:0) + Palmityl-CoA => TG(21:0/14:0/16:0) + Coenzyme A; enzyme: diacylglycerol o-acyltransferase 1